# NagQ regulon

Organism: Burkholderia mallei ATCC 23344
Source: RegPrecise 3
Regulator type: Transcription factor
Regulation mode: repressor
Size: 5 genes in 1 operons
Method: comparative genomics reconstruction; positions are relative to the first gene's start codon

Regulated operons:
- nagQ-nagA-nagB2-ptsI-nagE. Site: TGGTATTATTTTGGTTAT at -82 (score 5.6). Genes: nagQ (BMA3168): Ttranscriptional regulator of N-Acetylglucosamine utilization, GntR family; nagA (BMA3168.1): N-acetylglucosamine-6-phosphate deacetylase (EC 3.5.1.25); nagB2 (BMA3170): Glucosamine-6-phosphate deaminase [isomerizing], alternative (EC 3.5.99.6); ptsI (BMA3171): PTS system, glucose-specific IIA component (EC 2.7.1.69) / Phosphocarrier protein of PTS system / Phosphoenolpyruvate-protein phosphotransferase of PTS system (EC 2.7.3.9); nagE (BMA3172): PTS system, N-acetylglucosamine-specific IIA component (EC 2.7.1.69) / PTS system, N-acetylglucosamine-specific IIB component (EC 2.7.1.69) / PTS system, N-acetylglucosamine-specific IIC component (EC 2.7.1.69).

Biological process: N-acetylglucosamine utilization
Effector: N-acetylglucosamine
Regulator family: GntR/Others
Regulator locus tag: BMA3168
Regulog: NagQ - Burkholderia
